Glycine biosynthesis in Yersinia pestis

Class: Amino-acid biosynthesis

Sub-pathway: glycine from L-serine
Step 1 of 1: Serine hydroxymethyltransferase, gene glyA (YPO2907), UniProt Q8ZCR1, EC 2.1.2.1
  (6R)-5,10-methylene-5,6,7,8-tetrahydrofolate + glycine + H2O = (6S)-5,6,7,8-tetrahydrofolate + L-serine [RHEA:15481]
  Cofactors: pyridoxal 5'-phosphate
  Location: Cytoplasm
  Function: Catalyzes the reversible interconversion of serine and glycine with tetrahydrofolate (THF) serving as the one-carbon carrier. This reaction serves as the major source of one-carbon groups required for the biosynthesis of purines, thymidylate, methionine, and other important biomolecules. Also exhibits THF-independent aldolase activity toward beta-hydroxyamino acids, producing glycine and aldehydes, via a retro-aldol mechanism.
  Evidence for the pathway: by sequence model
